Regulon: T-box(Thr) regulon
Species: Oenococcus oeni PSU-1
Database: RegPrecise 3
Biological process: Amino acid metabolism
Effector: Thr-tRNA
Regulator family: RF00230
Regulog: T-box(Thr) - Lactobacillaceae
Regulator type: RNA regulatory element
Size: 1 genes in 1 operons
Method: comparative genomics reconstruction; positions are relative to the first gene's start codon

Regulated operons:
Operon thrS
  Element: TAAACATCGAGACCA... at -211 (score 63.6)
  thrS (OEOE_0460): Threonyl-tRNA synthetase (EC 6.1.1.3)
